FAM227B: innate immunity interactions
Curated in InnateDB. Organism: Homo sapiens.

- FAM227B interacts with CREB1 (physical association; FAM227B dna). chromatin immunoprecipitation array, lymphocyte, chronic myeloid leukemia cell line, PMID 18160048